# rlmJ

Organism: Escherichia coli K-12 MG1655
Source: RegulonDB 14.5
Location: 3645385-3646227, forward strand
Promoter sequences: the transcription start is the capital letter

Genes in order:
1. rlmJ (b3499): 23S rRNA m6A2030 methyltransferase

Transcription units:
- rlmJ, from promoter rlmJp, start -35 from rlmJ, sequence ttcgcggcggcggcctcttttcggtatactgtcctgatacgcttttgtgcgccccgaataCgggccgatttttacttaccg. Weak evidence, PMID 31964733.
